Transduction and regulatory pathways of PI3K/Akt pathway
Progression of the PI3K/Akt signaling pathway in chronic obstructive pulmonary disease. Yanhui Liu, et al. Front Pharmacol. 2023;14(5):1238782. PMC10548138, F1

Transduction and regulatory pathways of PI3K/Akt pathway. Activation of growth factor receptor tyrosine kinase (RTK) and G-protein-coupled receptors (GPCRs) led to the activation of the PI3K catalytic subunit. Activated PI3K promotes the conversion of PIP2 to PIP3 in the medial membrane, a function that can be reversed by phosphatase and tensin homologues (PTEN). PIP3 activates Akt signaling by specifically binding to the pleckstrin homlogy (PH) domain of both PDK-1 and Akt proteins. Protein phosphatase 2 (PP2A) and the PH domain are rich in leucine repeats of the protein phosphatase (PHLPP1/2), negatively regulating the PI3K/Akt pathway.

Text mining of the figure suggests these Homo sapiens genes: INPP4B, PTEN, PDK1, PDK2
